Acute Endotoxin-Induced Thymic Atrophy Is Characterized By Intrathymic Inflammatory and Wound Healing Responses
Acute Endotoxin-Induced Thymic Atrophy Is Characterized By Intrathymic Inflammatory and Wound Healing Responses. Matthew J. Billard, et al. PLoS One. 2011;6(3):e17940. PMC3060875, Figure 5

The CD28 pathway ranked fifth in significance and fourth by differential expression (p-value = 1.07×10−10) using Metacore pathway analysis. Pathway analysis also determined the CTLA-4 pathway to be differentially affected (p-value = 1.18×10−8). CTLA-4, CD86 and CD80 mRNA levels were significantly increased while CD28 and TCR signaling-related mRNA levels were decreased. Red genes represent significant increases in mRNA levels and blue genes represent significant decreases in mRNA levels in thymus tissue following LPS treatment. Mean fold changes are given. Green arrows indicate positive influence and red T-bars indicate negative influence. Arrows may represent multiple steps. Plasma membranes are shown in gray. Nuclear membrane is shown as dotted line. A detailed version of the original Metacore pathways are in and . A full legend of all GeneGo pathway map symbols is in or at http://www.genego.com/pdf/MC_legend.pdf.

Candidate Homo sapiens genes, from OCR of the figure and alias matching: CD86, CD80, LAT, CD28, ZAP70, LCK, FYN, GRB2, VAV1
